A compound

Properties
  Formula: C10H15N
  Exact mass: 149.1204
  Mol weight: 149.23

Name of this compound: 2,6-Diethylaniline
KEGG compound C11001
Also called: DEA

Cross-references
  CAS: 579-66-8
  PubChem: 13184
  ChEBI: 27880
  NIKKAJI: J55.363H
